SS-Oligodeoxyribonucleotides (cpd28159) in ModelSEED biochemistry

formula C15H21O16P3R5, charge -3; SMILES *O[C@H]1C[C@H](*)O[C@@H]1COP(=O)([O-])O[C@H]1C[C@H](*)O[C@@H]1COP(=O)([O-])O[C@H]1C[C@H](*)O[C@@H]1COP(=O)([O-])O*

Synonyms: a single-stranded oligodeoxyribonucleotide

MetaCyc SS-Oligodeoxyribonucleotides

Formed in:
- Single-Stranded-DNAs <=> SS-Oligodeoxyribonucleotides (rxn17794, EC 3.1.11.6)
- H2O + Single-Stranded-DNAs <=> Ribonucleoside-Monophosphates + SS-Oligodeoxyribonucleotides (rxn46899, EC 3.1.11.6)